# PIAS4 (protein inhibitor of activated STAT 4)

Organism: Homo sapiens
Source: CollecTRI2
Regulator class: transcription cofactor
Content: signed links from curated resources and from text mining of abstracts (ExTRI2); counts in brackets are statements of an increase or a decrease

Activated targets (20):
- ACE2 (angiotensin converting enzyme 2): ExTRI2; PMID 37608279
- ATG12 (autophagy related 12): ExTRI2; PMID 30185779
- ATG5 (autophagy related 5): ExTRI2; PMID 30185779
- ATG7 (autophagy related 7): ExTRI2; PMID 30185779
- CFTR (CF transmembrane conductance regulator): ExTRI2 (2 up, 0 down); PMID 30403549, 34764878
- GLIS3 (GLIS family zinc finger 3): ExTRI2; PMID 30094379
- HSPA1A (heat shock protein family A (Hsp70) member 1A): ExTRI2 (2 up, 0 down); PMID 19779455
- INS (insulin): ExTRI2 (3 up, 3 down); PMID 31614335, 28000708, 15596545
- KDM3A (lysine demethylase 3A): ExTRI2; PMID 24002598
- KDM5B (lysine demethylase 5B): ExTRI2; PMID 34977006
- LIF (LIF interleukin 6 family cytokine): ExTRI2; PMID 28689771
- MSX1 (msh homeobox 1): ExTRI2; PMID 32784646
- MYB (MYB proto-oncogene, transcription factor): ExTRI2; PMID 12631292
- NR3C1 (nuclear receptor subfamily 3 group C member 1): ExTRI2; PMID 15171715
- PDX1 (pancreatic and duodenal homeobox 1): ExTRI2; PMID 31614335
- RCOR1 (REST corepressor 1): ExTRI2; PMID 29555846
- STAT3 (signal transducer and activator of transcription 3): ExTRI2; PMID 24002598
- TCF4 (transcription factor 4): ExTRI2 (7 up, 0 down); PMID 15831457, 12727872
- TP53 (tumor protein p53): ExTRI2 (3 up, 0 down); PMID 23624367, 16793547, 17353273
- VEGFA (vascular endothelial growth factor A): ExTRI2; PMID 24002598

Repressed targets (38):
- SMAD3 (SMAD family member 3): ExTRI2; PMID 12815042, 27924068
- PITX2 (paired like homeodomain 2): ExTRI2 (0 up, 2 down); PMID 23515314
- NR5A2 (nuclear receptor subfamily 5 group A member 2): ExTRI2; PMID 19067654
- SERPINE1 (serpin family E member 1): ExTRI2; PMID 12904571
- SMN1 (survival of motor neuron 1, telomeric): ExTRI2 (0 up, 2 down); PMID 22829926
- STAT1 (signal transducer and activator of transcription 1): ExTRI2 (1 up, 3 down); PMID 17606919, 11248056, 15169916
- ETV4 (ETS variant transcription factor 4): ExTRI2 (0 up, 2 down); PMID 17585876
- MECOM (MDS1 and EVI1 complex locus): ExTRI2 (0 up, 2 down); PMID 23770046
- LEF1 (lymphoid enhancer binding factor 1): ExTRI2 (0 up, 3 down); PMID 11731474, 15169916
- MUC1 (mucin 1, cell surface associated): ExTRI2, TRRUST (0 up, 6 down); PMID 17717071
- IFNB1 (interferon beta 1): ExTRI2 (0 up, 2 down); PMID 28970247, 15251447
- NR4A1 (nuclear receptor subfamily 4 group A member 1): ExTRI2 (1 up, 1 down); PMID 33189785
- CYP11A1 (cytochrome P450 family 11 subfamily A member 1): ExTRI2 (0 up, 3 down); PMID 19067654
- VHL (von Hippel-Lindau tumor suppressor): ExTRI2; PMID 24002598
- CDKN2B (cyclin dependent kinase inhibitor 2B): ExTRI2; PMID 12904571
- BAX (BCL2 associated X, apoptosis regulator): ExTRI2 (0 up, 2 down); PMID 11388671
- CEBPD (CCAAT enhancer binding protein delta): ExTRI2 (0 up, 6 down); PMID 18477566
- AR (androgen receptor): ExTRI2 (0 up, 11 down); PMID 14981544, 11439351
- NR4A2 (nuclear receptor subfamily 4 group A member 2): ExTRI2 (0 up, 5 down); PMID 23358114, 14559918
- TOP2A (DNA topoisomerase II alpha): ExTRI2; PMID 21079245
- NEUROD1 (neuronal differentiation 1): ExTRI2; PMID 31614335
- SIRT1 (sirtuin 1): ExTRI2 (0 up, 16 down); PMID 27323886, 23843607, 27285989, 23704280, 27924068, 27461716
- ETS1 (ETS proto-oncogene 1, transcription factor): ExTRI2 (2 up, 1 down); PMID 16729975, 17456046
- GLA (galactosidase alpha): ExTRI2; PMID 25550698
- HIF1A (hypoxia inducible factor 1 subunit alpha): ExTRI2 (1 up, 2 down); PMID 20661221, 24002598
- SREBF1 (sterol regulatory element binding transcription factor 1): ExTRI2; PMID 24379443
- SNAI2 (snail family transcriptional repressor 2): ExTRI2; PMID 27486982
- TH (tyrosine hydroxylase): ExTRI2; PMID 14559918
- PPARGC1A (PPARG coactivator 1 alpha): ExTRI2 (0 up, 3 down); PMID 27086851
- MX1 (MX dynamin like GTPase 1): ExTRI2; PMID 29446489
- CDKN1A (cyclin dependent kinase inhibitor 1A): ExTRI2 (1 up, 3 down); PMID 11388671, 20471636, 18285457
- MAFA (MAF bZIP transcription factor A): ExTRI2 (1 up, 1 down); PMID 31614335
- DPPA2 (developmental pluripotency associated 2): ExTRI2; PMID 31226106
- HNF1A (HNF1 homeobox A): ExTRI2; PMID 30143652
- IFNA1 (interferon alpha 1): ExTRI2 (0 up, 4 down); PMID 21199872
- CCL20 (C-C motif chemokine ligand 20): ExTRI2; PMID 20054338
- EDN1 (endothelin 1): ExTRI2 (0 up, 2 down); PMID 12750312
- ACTA1 (actin alpha 1, skeletal muscle): ExTRI2; PMID 22829926

Targets with no sign in the literature, given a positive sign by the database's default rules (15):
- RIF1 (replication timing regulatory factor 1): ExTRI2; PMID 29234018, 29568071
- COIL (coilin): ExTRI2; PMID 16219678
- YY1 (YY1 transcription factor): ExTRI2; PMID 17353273
- ERCC6L (ERCC excision repair 6 like DNA helicase): ExTRI2; PMID 25564610
- PARK7 (Parkinsonism associated deglycase): ExTRI2; PMID 15976810
- GATA2 (GATA binding protein 2): ExTRI2; PMID 29760808, 12750312
- VDR (vitamin D receptor): TRRUST; PMID 22564762
- HERC2 (HECT and RLD domain containing E3 ubiquitin protein ligase 2): ExTRI2; PMID 22508508
- PSMD1 (proteasome 26S subunit, non-ATPase 1): ExTRI2; PMID 24910440
- RBBP8 (RB binding protein 8, endonuclease): ExTRI2; PMID 33723063
- PRKAB2 (protein kinase AMP-activated non-catalytic subunit beta 2): ExTRI2; PMID 23552691
- ORC2 (origin recognition complex subunit 2): ExTRI2; PMID 29050267
- GLIS2 (GLIS family zinc finger 2): ExTRI2; PMID 26083374
- RNF168 (ring finger protein 168): ExTRI2; PMID 22508508
- ZXDC (ZXD family zinc finger C): ExTRI2; PMID 17696781
